NSC73306
Homo sapiens, Comparative Toxicogenomics Database, MeSH C511311

NSC73306 results in decreased expression of protein:
- SLC31A1 (PMID 24800945)

Interactions in context:
- ABCB1 protein results in increased susceptibility to NSC73306 (PMID 21721528)
- tariquidar inhibits the reaction [ABCB1 protein results in increased susceptibility to NSC73306] (PMID 21721528)
- valspodar inhibits the reaction [ABCB1 protein results in increased susceptibility to NSC73306] (PMID 21721528)
- zosuquidar trihydrochloride analog inhibits the reaction [ABCB1 protein results in increased susceptibility to NSC73306] (PMID 21721528)
- SLC31A1 protein results in increased uptake of NSC73306 (PMID 24800945)
